(2Z)-2-hydroxyhexa-2,5-dienoate (cpd47456) in ModelSEED biochemistry

formula C6H7O3, charge -1, mass 127.119; SMILES C=CC/C=C(\O)C(=O)[O-]; InChIKey SULAOKHHYKGIPB-PLNGDYQASA-M

MetaCyc CPD-22385

Formed in:
- H2O + 2-hydroxy-5-methyl-6-oxohexa-2,4-dienoate => Formate + H+ + (2Z)-2-hydroxyhexa-2,5-dienoate (rxn59925)
- 4-Hydroxy-2-oxohexanoate <=> H2O + (2Z)-2-hydroxyhexa-2,5-dienoate (rxn60696)